Relations of Homo sapiens HAVCR2 in Comparative Toxicogenomics Database, through Pathway Commons
Gene-to-gene relations here were derived automatically, often by joining two papers through a shared chemical. They need not mean that one gene acts on the other.

HAVCR2 has its expression controlled by ESR2.
HAVCR2 has its state changed by ESR2 [PMID 20404318].
HAVCR2 is affected by 17beta-estradiol [PMID 20404318]; Arsenic Trioxide [PMID 20458559]; CGP 52608 [PMID 28238834]; Glyphosate [PMID 35377194]; N(alpha)-methyl-L-tryptophan [PMID 31054353]; O-methyleugenol [PMID 32234424]; S-(1,2-dichlorovinyl)-L-cysteine [PMID 35811015]; aflatoxin B1 [PMID 30157460]; all-trans-retinoic acid [PMID 33167477]; aristolochic acid A [PMID 33212167]; benzo[a]pyrene [PMID 20064835, 27901495]; bisphenol A [PMID 27685785]; calcitriol [PMID 26485663]; lipopolysaccharide [PMID 35811015]; medroxyprogesterone acetate [PMID 20843944]; nickel atom [PMID 23195993]; quercitrin [PMID 25193878]; silicon dioxide [PMID 23806026, 25895662]; thapsigargin [PMID 22378314]; tris(2-butoxyethyl) phosphate [PMID 29024780].
HAVCR2 is in a complex with NCOA2; RORA.